Equation: a (2R,3S)-2-alkyl-3-hydroxyalkanoate + ATP = a cis-3-alkyl-4-alkyloxetan-2-one + AMP + diphosphate
Participants:
- a (2R,3S)-2-alkyl-3-hydroxyalkanoate [(2R,3S)-2-alkyl-3-hydroxyalkanoate]: CHEBI:138340; formula C3H3O3R2, charge -1; SMILES *[C@H](O)[C@@H](*)C(=O)[O-]
- ATP [ATP(4−)]: CHEBI:30616; formula C10H12N5O13P3, charge -4; SMILES Nc1ncnc2c1ncn2[C@@H]1O[C@H](COP(=O)([O-])OP(=O)([O-])OP(=O)([O-])[O-])[C@@H](O)[C@H]1O
- a cis-3-alkyl-4-alkyloxetan-2-one [cis-3,4-dialkyloxetan-2-one]: CHEBI:138483; formula C3H2O2R2, charge 0; SMILES *[C@@H]1OC(=O)[C@@H]1*
- AMP [adenosine 5'-monophosphate(2−)]: CHEBI:456215; formula C10H12N5O7P, charge -2; SMILES Nc1ncnc2c1ncn2[C@@H]1O[C@H](COP(=O)([O-])[O-])[C@@H](O)[C@H]1O
- diphosphate [diphosphate(3−)]: CHEBI:33019; formula HO7P2, charge -3; SMILES O=P([O-])([O-])OP(=O)([O-])O
Reaction SMILES (left to right): *[C@H](O)[C@@H](*)C(=O)[O-].NC1=NC=NC2=C1N=CN2[C@@H]1O[C@H](COP(=O)([O-])OP(=O)([O-])OP(=O)([O-])[O-])[C@@H](O)[C@H]1O>>*[C@@H]1OC(=O)[C@@H]1*.NC1=NC=NC2=C1N=CN2[C@@H]1O[C@H](COP(=O)([O-])[O-])[C@@H](O)[C@H]1O.O=P([O-])([O-])OP(=O)([O-])O
Status: approved, chemically balanced.

Enzymes curated in Swiss-Prot (3 proteins, 3 organisms):
- Stenotrophomonas maltophilia (strain K279a): oleC (B2FI28; physiological direction left-to-right; experimental; PMID:28029240)
- Xanthomonas campestris pv. campestris (strain ATCC 33913 / DSM 3586 / NCPPB 528 / LMG 568 / P 25): oleC (Q8PDW6; physiological direction left-to-right; experimental; PMID:28029240)
- Shewanella oneidensis (strain ATCC 700550 / JCM 31522 / CIP 106686 / LMG 19005 / NCIMB 14063 / MR-1): oleC (Q8EG64; physiological direction left-to-right; by similarity)

Literature: PMID:28029240, PMID:20418444, PMID:20823539, PMID:27238740

Enzyme classification: EC 6.1.3.1, olefin beta-lactone synthetase
Cross-references: MetaCyc RXN-18557; KEGG R11775
Rhea entry RHEA:23060.
